Left side:
- 10-oxo-(12Z)-octadecenoate [10-KOME(1−)]: CHEBI:194435; formula C18H31O3, charge -1; SMILES CCCCC/C=C\CC(=O)CCCCCCCCC(=O)[O-]
Right side:
- 10-oxo-(11E)-octadecenoate [10-keto-(11E)-octadecenoate(1−)]: CHEBI:194436; formula C18H31O3, charge -1; SMILES CCCCCC/C=C/C(=O)CCCCCCCCC(=O)[O-]
Reaction SMILES (left to right): CCCCC/C=C\CC(=O)CCCCCCCCC(=O)[O-]>>CCCCCC/C=C/C(=O)CCCCCCCCC(=O)[O-]
Status: approved, chemically balanced.

Enzymes curated in Swiss-Prot (1 proteins, 1 organisms):
- Lactiplantibacillus plantarum (Lactobacillus plantarum): cla-dc, CLA biosynthesis isomerase (P0DX41; physiological direction left-to-right; experimental; PMID:24127592)

Literature: PMID:24127592

These participants make up RHEA:75735: 10-oxo-(12Z)-octadecenoate = 10-oxo-(11E)-octadecenoate
